RDX: innate immunity interactions
Curated in InnateDB. Organism: Homo sapiens.

- RDX interacts with Tsc1 (physical association). two hybrid, PMID 10806479